A human gene variant entry

## Variations
mutation R704*; ClinVar: 409162; dbSNP: rs766313615

## Networks
HH signaling (cancer) (nt06217)
Basal cell carcinoma (nt06269)
HH signaling (nt06501)

## Diseases
Basal cell carcinoma (H00039)

Name of this variant: PTCH1 mutation
KEGG variant 5727v1, Homo sapiens
Type: Loss of function
Gene: PTCH1  protein patched homolog 1 isoform L

## References
Bonilla X et al. Genomic analysis identifies new drivers and progression pathways in skin basal cell carcinoma. Nat Genet 48:398-406 (2016) doi:10.1038/ng.3525
Pandolfi S and Stecca B. Cooperative integration between HEDGEHOG-GLI signalling and other oncogenic pathways: implications for cancer therapy. Expert Rev Mol Med 17:e5 (2015) doi:10.1017/erm.2015.3
